# Glycerol kinase 2 (gene GK2, UniProt Q14410, HMDBP00835, locus 4q13); also called ATP:glycerol 3-phosphotransferase 2, GK 2, Glycerokinase 2, Glycerol kinase, testis specific 2

Organism: Homo sapiens
Type: enzyme
EC: 2.7.1.30
Location: Cytoplasm; Peripheral membrane protein; Cytoplasmic side; Mitochondrion outer membrane
General function: Involved in phosphotransferase activity, alcohol group as acceptor
Specific function: Key enzyme in the regulation of glycerol uptake and metabolism (By similarity).
Domains: FGGY_C (PF02782), FGGY_N (PF00370)

## Reactions
reaction R00847 (experimental data)

## Associated metabolites
Glycerol 3-phosphate; Glycerol; Adenosine triphosphate; ADP

## Pathways
glycerol degradation via glycerol kinase pathway; Glycerolipid metabolism (map00561); PPAR signaling pathway (map03320)

## Gene Ontology
Biological process: glycerol metabolic process; glycerol catabolic process; glycerol-3-phosphate metabolic process
Cellular component: mitochondrial outer membrane
Function: transferase activity; phosphotransferase activity, alcohol group as acceptor; kinase activity; transferase activity, transferring phosphorus-containing groups; glycerol kinase activity; catalytic activity
Molecular function: ATP binding; glycerol kinase activity
Process: metabolic process; glycerol-3-phosphate metabolic process; primary metabolic process; carbohydrate metabolic process; small molecule metabolic process; alcohol metabolic process; glycerol metabolic process; alditol metabolic process; polyol metabolic process

## References
PMID 14702039, PMID 15489334, PMID 7987308